Left side:
- N(6),N(6)-dimethyl-L-lysyl(56)-[histone H3]: GENERIC:20684; reactive part N(6),N(6)-dimethyl-L-lysine residue (CHEBI:61976, position 56)
- 2-oxoglutarate [2-oxoglutarate(2−)]: CHEBI:16810; formula C5H4O5, charge -2; SMILES O=C([O-])CCC(=O)C(=O)[O-]
- O2 [dioxygen]: CHEBI:15379; formula O2, charge 0; SMILES O=O
Right side:
- N(6)-methyl-L-lysyl(56)-[histone H3]: GENERIC:20682; reactive part N(6)-methyl-L-lysine residue (CHEBI:61929, position 56)
- formaldehyde: CHEBI:16842; formula CH2O, charge 0; SMILES C=O
- succinate [succinate(2−)]: CHEBI:30031; formula C4H4O4, charge -2; SMILES O=C([O-])CCC(=O)[O-]
- CO2 [carbon dioxide]: CHEBI:16526; formula CO2, charge 0; SMILES O=C=O
Reaction SMILES (left to right): *N[C@@H](CCCC[NH+](C)C)C(*)=O.O=C([O-])CCC(=O)C(=O)[O-].O=O>>*N[C@@H](CCCC[NH2+]C)C(*)=O.[H]C([H])=O.O=C([O-])CCC(=O)[O-].O=C=O
Status: approved, chemically balanced.

Enzymes curated in Swiss-Prot (1 proteins, 1 organisms):
- Homo sapiens (Human): KDM4E, Lysine-specific demethylase 4E (B2RXH2; physiological direction left-to-right; experimental; PMID:23451023)

Literature: PMID:23451023

These participants make up RHEA:85931: N(6),N(6)-dimethyl-L-lysyl(56)-[histone H3] + 2-oxoglutarate + O2 = N(6)-methyl-L-lysyl(56)-[histone H3] + formaldehyde + succinate + CO2
Gene Ontology function: GO:0140760 histone H3K56me2/H3K56me3 demethylase activity
